Subunit: GCHFR
Organism: Homo sapiens

Complexes listed under this subunit:
- GCHFR x10 [PDB; PDB:7acc, PDB:7al9]
- GCHFR x10, GCH1 x10 [PDB; PDB:6z85, PDB:7alq, PDB:7alc, PDB:7ala, PDB:6z80, PDB:7alb]